Organism: Homo sapiens

Regulation collected from pathway and interaction resources:
REST (RE1-silencing transcription factor) represses transcription of [this gene product] [ExTRI, NTNU.Curated, SIGNOR; PMID 21905079]
Binding partners, no direction known: C3 [HINT, IntAct; PMID 33961781, 37207277]; [this gene product] [HINT, HPRD; PMID 11133998, 12034718, 28086084, 31787376]; HCN2 [HINT, HPRD, Lit-BM-17; PMID 11133998, 12034718, 12928435, 37207277]; HCN4 [HINT, IntAct; PMID 33961781, 37207277]

Intercellular roles and location: intracellular, ion channel, peripheral, plasma membrane, receptor, transmembrane, transporter

Target: HCN1
Identifier: O60741
Protein name: Potassium/sodium hyperpolarization-activated cyclic nucleotide-gated channel 1